12-oxophytodienoate reductase
EC 1.3.1.42
Class: Oxidoreductases > Acting on the CH-CH group of donors > With NAD+ or NADP+ as acceptor
Systematic name: (9S,13S,15Z)-12-oxo-10,11-dihydrophyto-15-enoate:NADP+ 10-oxidoreductase
Also called: 12-oxo-phytodienoic acid reductase; 8-[(1R,2R)-3-oxo-2-{(Z)-pent-2-enyl}cyclopentyl]octanoate:NADP+ 4-oxidoreductase; (9S,13S)-10,11-dihydro-12-oxo-15-phytoenoate:NADP+ 4-oxidoreductase; (9S,13S)-12-oxophyto-15-enoate:NADP+ 10-oxidoreductase

## Reaction
  (9S,13S,15Z)-12-oxo-10,11-dihydrophyto-15-enoate + NADP+ = (9S,13S,15Z)-12-oxophyto-10,15-dienoate + NADPH + H+

## Reactions in KEGG
  8-[(1R,2R)-3-Oxo-2-{(Z)-pent-2-enyl}cyclopentyl]octanoate + NADP+ <=> (9R,13R)-12-Oxo-phytodienoic acid + NADPH + H+ (R12992)
  (9S,13S,15Z)-12-Oxo-10,11-dihydrophyto-15-enoate + NADP+ <=> (9S,13S,15Z)-12-Oxophyto-10,15-dienoate + NADPH + H+ (R03401)

## Substrates
  (9S,13S,15Z)-12-oxo-10,11-dihydrophyto-15-enoate; NADP+

## Products
  (9S,13S,15Z)-12-oxophyto-10,15-dienoate; NADPH; H+

## Pathways
  alpha-Linolenic acid metabolism (map00592)
  Metabolic pathways (map01100)
  Biosynthesis of secondary metabolites (map01110)

## Comment
  The enzyme catalyses the reduction of (9S,13S,15Z)-12-oxophyto-10,15-dienoate during the biosynthesis of jasmonate from alpha-linolenate in Zea mays.

## Orthologs
  12-oxophytodienoic acid reductase (OPR, K05894): Arabidopsis AT1G09400, AT1G18020, OPR1, OPR2, OPR3

## History
  EC 1.3.1.42 created 1989

## References
  Vick BA and Zimmerman DC. Characterization of 12-Oxo-Phytodienoic Acid Reductase in Corn: The Jasmonic Acid Pathway. Plant Physiol 80:202-205 (1986) PMID:16664582
  Schaller F et al. 12-Oxophytodienoate reductase 3 (OPR3) is the isoenzyme involved in jasmonate biosynthesis. Planta 210:979-84 (2000) PMID:10872231
